Organism: Saccharomyces cerevisiae
Source: iPTMnet
Note: the organism is that of the substrates

Substrates (phosphorylation sites) (1):
- HBT1 (Hbt1p): S990 (PhosphoGRID); PMID 21177495

Enzyme: CMK1
